Relations of Homo sapiens CHMP6 in Comparative Toxicogenomics Database, through Pathway Commons

CHMP6 is affected by (-)-epigallocatechin 3-gallate [PMID 22079256]; 4,4'-sulfonyldiphenol [PMID 34186270]; Arsenic [PMID 25304211]; Bisphenol B [PMID 34186270]; acrylamide [PMID 32763439]; antimycin A [PMID 33512557]; aristolochic acid A [PMID 33212167]; atrazine [PMID 22378314]; azoxystrobin [PMID 33512557]; benzo[a]pyrene [PMID 27901495]; bisphenol A [PMID 34186270]; caffeine [PMID 35688186]; cobalt dichloride [PMID 19320972]; copper(II) sulfate [PMID 19549813]; disodium selenite [PMID 18175754]; iron dichloride [PMID 35984750]; perfluorooctanoic acid [PMID 26879310]; picoxystrobin [PMID 33512557]; potassium chromate [PMID 22079256]; pyrimidifen [PMID 33512557]; rotenone [PMID 33512557]; zoledronic acid [PMID 28871336].